HLTF: pathway-derived functional interactions
Reactome functional interaction network. Organism: Homo sapiens.

HLTF acts on [catalysis, same complex, shared input] TCF7L1, TCF7L2.
HLTF acts on [catalysis] AXIN1, CCND1, EN1, EN2, MMP7, MYC, MYCL, MYCN, PPARD, TBXT.
HLTF acts on and is acted on by [catalysis, same complex, shared input] RPS27A, UBA52, UBB, UBC, UBE2N, UBE2V2.
HLTF is acted on by [expression control] FOS, GATA1, MAX, NFYB, PBX3.
HLTF is functionally linked, without direction, to [same complex, shared input] BCL9, CREBBP, CTNNB1, EP300, LEF1, PCNA, PYGO1, PYGO2, RAD18, SMAD1, SMAD4, UBE2B.